Pathway: glyoxylate cycle
Organism: Bordetella pertussis (strain Tohama I / ATCC BAA-589 / NCTC 13251)

Class: Carbohydrate metabolism

Sub-pathway: (S)-malate from isocitrate
Step 2 of 2: Malate synthase G, gene glcB (BP3680), UniProt Q7VT71, EC 2.3.3.9
  glyoxylate + acetyl-CoA + H2O = (S)-malate + CoA + H(+) [RHEA:18181]
  Cofactors: Mg(2+)
  Location: Cytoplasm
  Function: Involved in the glycolate utilization. Catalyzes the condensation and subsequent hydrolysis of acetyl-coenzyme A (acetyl-CoA) and glyoxylate to form malate and CoA.
  Evidence for the pathway: by sequence model
